Drug: Alfentanil hydrochloride (USP)
KEGG drug D00835
Also called: Alfenta (TN)

## Properties
* Formula: C21H32N6O3. HCl. H2O
* Exact mass: 470.2408
* Mol weight: 470.99

## Efficacy
* Analgesic (narcotic), Opioid receptor agonist

## Targets
* OPRM1

## Pathways of the targets
* Neuroactive ligand-receptor interaction (hsa04080)

## Interactions
* Drug interaction

## Class
* Neuropsychiatric agent
* DG02030  Anesthetics
* DG02027  General anesthetics
* DG02026  Opioid anesthetics
* DG01564  Opioid receptor agonist
* DG01563  mu-Opioid receptor agonist
* Analgesic
* DG01984  Opioid analgesics

## Classification
* Anatomical Therapeutic Chemical (ATC) classification > N NERVOUS SYSTEM > N01 ANESTHETICS > N01A ANESTHETICS, GENERAL > N01AH Opioid anesthetics > N01AH02 Alfentanil
* Drug groups > Neuropsychiatric agent > DG02030  Anesthetics > DG02027  General anesthetics > DG02026  Opioid anesthetics > DG00792  Alfentanil
* Drug groups > Neuropsychiatric agent > DG01564  Opioid receptor agonist > DG01563  mu-Opioid receptor agonist > DG00792  Alfentanil
* Drug groups > Analgesic > DG01984  Opioid analgesics > DG00792  Alfentanil
* Target-based classification of drugs > G Protein-coupled receptors > Rhodopsin family > Opioid > OPRM1

## Comment
* synthetic opioid
* Phenylpiperidine derivative
* ATC code: N01AH02
* Chemical structure group: DG00792

## Cross-references
* CAS: 69049-06-5
* PubChem: 7847900
* LigandBox: D00835
* NIKKAJI: J334.451G
